A KEGG ortholog group

[Functional classification]
- KEGG Orthology (KO) > Not Included in Pathway or Brite > Unclassified: genetic information processing > Transcription

Name of this ortholog: activating signal cointegrator complex subunit 2
KEGG ortholog K18667
Symbol: ASCC2

[Genes in model organisms]
- Homo sapiens (human): ASCC2
- Mus musculus (house mouse): Ascc2
- Drosophila melanogaster (fruit fly): CG2701
- Arabidopsis thaliana (thale cress): AT1G27752
- Rattus norvegicus (rat): Ascc2
- Danio rerio (zebrafish): ascc2

[References]
- Jung DJ et al. Novel transcription coactivator complex containing activating signal cointegrator 1. Mol Cell Biol 22:5203-11 (2002) doi:10.1128/MCB.22.14.5203-5211.2002
